Curated chemical-gene interactions, Comparative Toxicogenomics Database
Organism: Cricetulus griseus

Interactions in context:
- the compound binds to and results in decreased activity of P2RY1 protein (PMID 14742736)

Compound: pyridoxal phosphate-6-azophenyl-2',4'-disulfonic acid (MeSH C077792)
